Pathway figure: Hydrogen maintains an anaerobic environment in the intestine and reduces oxidative damage via selective antioxidant effects
Paper: Hydrogen Regulates Ulcerative Colitis by Affecting the Intestinal Redox Environment. Jiayi Li, et al. J Inflamm Res. 2024;17(NA). PMC10871146, F1
Possible Homo sapiens genes, matched automatically to the figure's text: MPO, ATF4, XBP1, EIF2A

Caption: Hydrogen maintains an anaerobic environment in the intestine and reduces oxidative damage via selective antioxidant effects. Hydrogen functions by reducing excessive free radicals produced by immune cells, which regulates the balance of oxidative stress. It also regulates endoplasmic reticulum stress and inflammation via the TLR-4/MyD88/NF-κB signaling pathway to ultimately protect the intestinal barrier and maintain a balanced gut microbiota. By Figdraw
